Relations of Homo sapiens DLX3 in PhosphoSitePlus, through Pathway Commons

DLX3 has its phosphorylation controlled by PRKACA [PMID 24924519].